7-ethyl-10-hydroxycamptothecin glucuronide
Mus musculus, Comparative Toxicogenomics Database, MeSH C441475

Effects on cell and tissue processes:
- [Paclitaxel results in increased xenobiotic metabolic process] which results in increased abundance of 7-ethyl-10-hydroxycamptothecin glucuronide, in Hepatocytes, Cells, Cultured (PMID 28242239)
- TLR4 protein mutant form inhibits the reaction [[Paclitaxel results in increased xenobiotic metabolic process] which results in increased abundance of 7-ethyl-10-hydroxycamptothecin glucuronide], in Hepatocytes, Cells, Cultured (PMID 28242239)
